Causal activity model. Organism: Danio rerio.

1. activity of ZDB-LINCRNAG-131121-8 [mutant phenotype: PMID 36012210]
   part of: caudal fin development [PMID 36012210]
2. activity of vmp1 [mutant phenotype: PMID 36012210]
   part of: caudal fin development [PMID 36012210]

Gene products: ZDB-LINCRNAG-131121-8, vmp1

Model: caudal fin development enabled by sich211-217n8.6 Drer